# 7-hydroxymethyl chlorophyll a reductase
KEGG ortholog K18010
Symbol: HCAR
EC: 1.17.7.2

[Reactions catalysed]
- 7(1)-Hydroxychlorophyll a + 2 Reduced ferredoxin + 2 H+ <=> Chlorophyll a + 2 Oxidized ferredoxin + H2O (R09071)

[Pathways]
- Porphyrin metabolism (map00860)
- Metabolic pathways (map01100)
- Biosynthesis of secondary metabolites (map01110)

[Functional classification]
- Enzymes > 1. Oxidoreductases > 1.17  Acting on CH or CH2 groups > 1.17.7  With an iron-sulfur protein as acceptor > 1.17.7.2  7-hydroxymethyl chlorophyll a reductase

[Genes in model organisms]
- Arabidopsis thaliana (thale cress): HCAR
- Oryza sativa japonica (Japanese rice): 4335472

[Cross-references]
- GO: 0090415

[References]
- Meguro M et al. Identification of the 7-hydroxymethyl chlorophyll a reductase of the chlorophyll cycle in Arabidopsis. Plant Cell 23:3442-53 (2011) doi:10.1105/tpc.111.089714
